Organism: Pseudomonas putida (Arthrobacter siderocapsulatus)

Sub-pathway: acetoacetate and fumarate from L-phenylalanine
Step 4 of 6: Homogentisate 1,2-dioxygenase, gene hmgA, UniProt Q6EMI9, EC 1.13.11.5
  homogentisate + O2 = 4-maleylacetoacetate + H(+) [RHEA:15449]
  Cofactors: Fe cation
  Evidence for the pathway: by sequence model

Pathway: L-phenylalanine degradation (amino-acid degradation) in Pseudomonas putida (Arthrobacter siderocapsulatus).
